A mathematical model (Escherichia coli K-12)

Compartments: cyt (size 1) GO:0005737

Species
- CRP: initial 5.4207e-06; UniProt P0ACJ8 crp
- CRPsiteI_crp: initial 7.4368e-11; UniProt P0ACJ8 crp
- CRPsiteII_crp: initial 1.9047e-10; UniProt P0ACJ8 crp
- CRPsite_cyaA: initial 3.1103e-11; UniProt P0ACJ8 crp; UniProt P00936 cyaA
- CRPsite_genome: initial 3.6756e-09; UniProt P0ACJ8 crp
- CRPsite_ptsGp1: initial 1.2021e-10; UniProt P0ACJ8 crp; UniProt C3TDU2
- CRPsite_ptsGp2: initial 1.2021e-10; UniProt P0ACJ8 crp; UniProt C3TDU2
- CRPsite_ptsHp0: initial 1.2021e-10; UniProt P0ACJ8 crp; UniProt P0AA04 ptsH
- CRPsite_ptsHp1: initial 1.2021e-10; UniProt P0ACJ8 crp; UniProt P0AA04 ptsH
- CRPsite_ptsIp0: initial 1.2021e-10; UniProt P0ACJ8 crp; UniProt P08839 ptsI
- CRPsite_ptsIp1: initial 1.2021e-10; UniProt P0ACJ8 crp; UniProt P08839 ptsI
- CRPsite_mlcp1: initial 1.2021e-10; UniProt P0ACJ8 crp; UniProt P50456 mlc
- CRPsite_mlcp2: initial 1.2021e-10; UniProt P0ACJ8 crp; UniProt P50456 mlc
- Mlc: initial 5.5172e-10; UniProt P50456 mlc
- Mlcsite_mlcp1: initial 2.4267e-10; UniProt P50456 mlc
- Mlcsite_mlcp2: initial 2.4282e-10; UniProt P50456 mlc
- Mlcsite_ptsGp1: initial 2.1885e-10; UniProt P50456 mlc; UniProt C3TDU2
- Mlcsite_ptsGp2: initial 2.1885e-10; UniProt P50456 mlc; UniProt C3TDU2
- Mlcsite_ptsHp0: initial 2.1885e-10; UniProt P50456 mlc; UniProt P0AA04 ptsH
- Mlcsite_ptsIp0: initial 2.1885e-10; UniProt P50456 mlc; UniProt P08839 ptsI
- CRP_cAMP: initial 1.0214e-07; UniProt P0ACJ8 crp; CHEBI:17489
- CRP_cAMP_CRPsiteI_crp: initial 1.6863e-10; UniProt P0ACJ8 crp; CHEBI:17489
- CRP_cAMP_CRPsiteII_crp: initial 5.2529e-11; UniProt P0ACJ8 crp; CHEBI:17489
- CRP_cAMP_CRPsite_cyaA: initial 2.119e-10; UniProt P0ACJ8 crp; CHEBI:17489
- CRP_cAMP_CRPsite_genome: initial 3.7544e-09; UniProt P0ACJ8 crp; CHEBI:17489
- CRP_cAMP_CRPsite_ptsGp1: initial 1.2279e-10; UniProt P0ACJ8 crp; CHEBI:17489
- CRP_cAMP_CRPsite_ptsGp2: initial 1.2279e-10; UniProt P0ACJ8 crp; CHEBI:17489
- CRP_cAMP_CRPsite_ptsHp0: initial 1.2279e-10; UniProt P0ACJ8 crp; CHEBI:17489
- CRP_cAMP_CRPsite_ptsHp1: initial 1.2279e-10; UniProt P0ACJ8 crp; CHEBI:17489
- CRP_cAMP_CRPsite_ptsIp0: initial 1.2279e-10; UniProt P0ACJ8 crp; CHEBI:17489
- CRP_cAMP_CRPsite_ptsIp1: initial 1.2279e-10; UniProt P0ACJ8 crp; CHEBI:17489
- CRP_cAMP_CRPsite_mlcp1: initial 1.2279e-10; UniProt P0ACJ8 crp; CHEBI:17489
- CRP_cAMP_CRPsite_mlcp2: initial 1.2279e-10; UniProt P0ACJ8 crp; CHEBI:17489
- Mlc_Mlcsite_ptsGp1: initial 2.4149e-11; UniProt P50456 mlc
- Mlc_Mlcsite_ptsGp2: initial 2.4149e-11; UniProt P50456 mlc
- Mlc_Mlcsite_ptsIp0: initial 2.4149e-11; UniProt P50456 mlc
- Mlc_Mlcsite_ptsHp0: initial 2.4149e-11; UniProt P50456 mlc
- Mlc_Mlcsite_mlcp1: initial 3.2535e-13; UniProt P50456 mlc
- Mlc_Mlcsite_mlcp2: initial 1.8086e-13; UniProt P50456 mlc
- IICB: initial 4.2844e-05; UniProt C3TDU2
- IICB_Mlc: initial 1.6546e-07; UniProt C3TDU2; UniProt P50456 mlc
- CYA: initial 1.4934e-06; UniProt P00936 cyaA
- IIA_P: initial 7.0094e-06; UniProt P69783 crr
- IIA_P_CYA: initial 7.3371e-09; UniProt P69783 crr; UniProt P00936 cyaA
- mRNA_cyaA: initial 1.3643e-08; CHEBI:33699
- mRNA_crp: initial 5.0254e-08; CHEBI:33699
- mRNA_ptsG: initial 4.5559e-07; CHEBI:33699
- mRNA_ptsH: initial 1.1411e-07; CHEBI:33699
- mRNA_ptsI: initial 1.0038e-08; CHEBI:33699
- mRNA_crr: initial 9.3861e-07; CHEBI:33699
- mRNA_mlc: initial 1.5101e-09; CHEBI:33699
- IICB_P: initial 7.1055e-06; UniProt C3TDU2
- IIA: initial 9.623e-05; UniProt P69783 crr
- HPr_P: initial 7.5867e-07; UniProt P0AA04 ptsH
- HPr: initial 1.1793e-05; UniProt P0AA04 ptsH
- EI_P: initial 2.4319e-07; UniProt P08839 ptsI
- EI: initial 8.6098e-07; UniProt P08839 ptsI
- cAMP: initial 4.7107e-07; CHEBI:17489
- cyaA: initial 2.43e-10; fixed; UniProt P00936 cyaA
- cyaA_basal: initial 2.43e-10; fixed; UniProt P00936 cyaA
- crp: initial 2.43e-10; fixed; UniProt P0ACJ8 crp
- crp_basal: initial 2.43e-10; fixed; UniProt P0ACJ8 crp
- ptsGp1: initial 2.43e-10; fixed; UniProt C3TDU2
- ptsGp2: initial 2.43e-10; fixed; UniProt C3TDU2
- ptsHp0: initial 2.43e-10; fixed; UniProt C3TDU2
- ptsHp1: initial 2.43e-10; fixed; UniProt C3TDU2
- ptsIp0: initial 2.43e-10; fixed; UniProt C3TDU2
- ptsIp1: initial 2.43e-10; fixed; UniProt C3TDU2
- crr: initial 2.43e-10; fixed; UniProt P69783 crr
- mlcp1: initial 2.43e-10; fixed; UniProt P50456 mlc
- mlcp2: initial 2.43e-10; fixed; UniProt P50456 mlc
- Pyr: initial 0.00267; fixed; CHEBI:32816
- PEP: initial 0.00267; fixed; CHEBI:44897
- Glc6P: initial 0.00148; fixed; CHEBI:4170
- Glucose: initial 0.2; fixed; CHEBI:4167
- ATP: initial 0.0069942; fixed; CHEBI:15422

Reactions
1. binding_CRP_cAMP: CRP + cAMP <=> CRP_cAMP
   modifiers: CRP, cAMP, CRP_cAMP
   rate = cyt * fast * one_per_M * (Kb^2 * (CRP * cAMP)^2 - CRP_cAMP^2)
   with Kb = 40000 mole^-1 litre, one_per_M = 1 mole^-1 litre
2. binding_CRP_cAMP_CRPsite_cyaA: CRP_cAMP + CRPsite_cyaA <=> CRP_cAMP_CRPsite_cyaA
   modifiers: CRP_cAMP, CRPsite_cyaA, CRP_cAMP_CRPsite_cyaA
   rate = cyt * fast * (Kb * CRP_cAMP * CRPsite_cyaA - CRP_cAMP_CRPsite_cyaA)
   with Kb = 6.67e+07 mole^-1 litre
3. binding_CRP_cAMP_CRPsiteI_crp: CRP_cAMP + CRPsiteI_crp <=> CRP_cAMP_CRPsiteI_crp
   modifiers: CRP_cAMP, CRPsiteI_crp, CRP_cAMP_CRPsiteI_crp
   rate = cyt * fast * (Kb * CRP_cAMP * CRPsiteI_crp - CRP_cAMP_CRPsiteI_crp)
   with Kb = 2.22e+07 mole^-1 litre
4. binding_CRP_cAMP_CRPsiteII_crp: CRP_cAMP + CRPsiteII_crp <=> CRP_cAMP_CRPsiteII_crp
   modifiers: CRP_cAMP, CRPsiteII_crp, CRP_cAMP_CRPsiteII_crp
   rate = cyt * fast * (Kb * CRP_cAMP * CRPsiteII_crp - CRP_cAMP_CRPsiteII_crp)
   with Kb = 2.7e+06 mole^-1 litre
5. binding_CRP_cAMP_CRPsite_ptsGp1: CRP_cAMP + CRPsite_ptsGp1 <=> CRP_cAMP_CRPsite_ptsGp1
   modifiers: CRP_cAMP, CRPsite_ptsGp1, CRP_cAMP_CRPsite_ptsGp1
   rate = cyt * fast * (Kb * CRP_cAMP * CRPsite_ptsGp1 - CRP_cAMP_CRPsite_ptsGp1)
   with Kb = 1e+07 mole^-1 litre
6. binding_CRP_cAMP_CRPsite_ptsGp2: CRP_cAMP + CRPsite_ptsGp2 <=> CRP_cAMP_CRPsite_ptsGp2
   modifiers: CRP_cAMP, CRPsite_ptsGp2, CRP_cAMP_CRPsite_ptsGp2
   rate = cyt * fast * (Kb * CRP_cAMP * CRPsite_ptsGp2 - CRP_cAMP_CRPsite_ptsGp2)
   with Kb = 1e+07 mole^-1 litre
7. binding_CRP_cAMP_CRPsite_ptsHp0: CRP_cAMP + CRPsite_ptsHp0 <=> CRP_cAMP_CRPsite_ptsHp0
   modifiers: CRP_cAMP, CRPsite_ptsHp0, CRP_cAMP_CRPsite_ptsHp0
   rate = cyt * fast * (Kb * CRP_cAMP * CRPsite_ptsHp0 - CRP_cAMP_CRPsite_ptsHp0)
   with Kb = 1e+07 mole^-1 litre
8. binding_CRP_cAMP_CRPsite_ptsHp1: CRP_cAMP + CRPsite_ptsHp1 <=> CRP_cAMP_CRPsite_ptsHp1
   modifiers: CRP_cAMP, CRPsite_ptsHp1, CRP_cAMP_CRPsite_ptsHp1
   rate = cyt * fast * (Kb * CRP_cAMP * CRPsite_ptsHp1 - CRP_cAMP_CRPsite_ptsHp1)
   with Kb = 1e+07 mole^-1 litre
9. binding_CRP_cAMP_CRPsite_ptsIp0: CRP_cAMP + CRPsite_ptsIp0 <=> CRP_cAMP_CRPsite_ptsIp0
   modifiers: CRP_cAMP, CRPsite_ptsIp0, CRP_cAMP_CRPsite_ptsIp0
   rate = cyt * fast * (Kb * CRP_cAMP * CRPsite_ptsIp0 - CRP_cAMP_CRPsite_ptsIp0)
   with Kb = 1e+07 mole^-1 litre
10. binding_CRP_cAMP_CRPsite_ptsIp1: CRP_cAMP + CRPsite_ptsIp1 <=> CRP_cAMP_CRPsite_ptsIp1
   modifiers: CRP_cAMP, CRPsite_ptsIp1, CRP_cAMP_CRPsite_ptsIp1
   rate = cyt * fast * (Kb * CRP_cAMP * CRPsite_ptsIp1 - CRP_cAMP_CRPsite_ptsIp1)
   with Kb = 1e+07 mole^-1 litre
11. binding_CRP_cAMP_CRPsite_mlcp1: CRP_cAMP + CRPsite_mlcp1 <=> CRP_cAMP_CRPsite_mlcp1
   modifiers: CRP_cAMP, CRPsite_mlcp1, CRP_cAMP_CRPsite_mlcp1
   rate = cyt * fast * (Kb * CRP_cAMP * CRPsite_mlcp1 - CRP_cAMP_CRPsite_mlcp1)
   with Kb = 1e+07 mole^-1 litre
12. binding_CRP_cAMP_CRPsite_mlcp2: CRP_cAMP + CRPsite_mlcp2 <=> CRP_cAMP_CRPsite_mlcp2
   modifiers: CRP_cAMP, CRPsite_mlcp2, CRP_cAMP_CRPsite_mlcp2
   rate = cyt * fast * (Kb * CRP_cAMP * CRPsite_mlcp2 - CRP_cAMP_CRPsite_mlcp2)
   with Kb = 1e+07 mole^-1 litre
13. binding_CRP_cAMP_CRPsite_genome: CRP_cAMP + CRPsite_genome <=> CRP_cAMP_CRPsite_genome
   modifiers: CRP_cAMP, CRPsite_genome, CRP_cAMP_CRPsite_genome
   rate = cyt * fast * (Kb * CRP_cAMP * CRPsite_genome - CRP_cAMP_CRPsite_genome)
   with Kb = 1e+07 mole^-1 litre
14. binding_Mlc_Mlcsite_ptsGp1: Mlc + Mlcsite_ptsGp1 <=> Mlc_Mlcsite_ptsGp1
   modifiers: Mlc, Mlcsite_ptsGp1, Mlc_Mlcsite_ptsGp1
   rate = cyt * fast * (Kb * Mlc * Mlcsite_ptsGp1 - Mlc_Mlcsite_ptsGp1)
   with Kb = 2e+08 mole^-1 litre
15. binding_Mlc_Mlcsite_ptsGp2: Mlc + Mlcsite_ptsGp2 <=> Mlc_Mlcsite_ptsGp2
   modifiers: Mlc, Mlcsite_ptsGp2, Mlc_Mlcsite_ptsGp2
   rate = cyt * fast * (Kb * Mlc * Mlcsite_ptsGp2 - Mlc_Mlcsite_ptsGp2)
   with Kb = 2e+08 mole^-1 litre
16. binding_Mlc_Mlcsite_ptsHp0: Mlc + Mlcsite_ptsHp0 <=> Mlc_Mlcsite_ptsHp0
   modifiers: Mlc, Mlcsite_ptsHp0, Mlc_Mlcsite_ptsHp0
   rate = cyt * fast * (Kb * Mlc * Mlcsite_ptsHp0 - Mlc_Mlcsite_ptsHp0)
   with Kb = 2e+08 mole^-1 litre
17. binding_Mlc_Mlcsite_ptsIp0: Mlc + Mlcsite_ptsIp0 <=> Mlc_Mlcsite_ptsIp0
   modifiers: Mlc, Mlcsite_ptsIp0, Mlc_Mlcsite_ptsIp0
   rate = cyt * fast * (Kb * Mlc * Mlcsite_ptsIp0 - Mlc_Mlcsite_ptsIp0)
   with Kb = 2e+08 mole^-1 litre
18. binding_Mlc_Mlcsite_mlcp1: Mlc + Mlcsite_mlcp1 <=> Mlc_Mlcsite_mlcp1
   modifiers: Mlc, Mlcsite_mlcp1, Mlc_Mlcsite_mlcp1
   rate = cyt * fast * (Kb * Mlc * Mlcsite_mlcp1 - Mlc_Mlcsite_mlcp1)
   with Kb = 2.43e+06 mole^-1 litre
19. binding_Mlc_Mlcsite_mlcp2: Mlc + Mlcsite_mlcp2 <=> Mlc_Mlcsite_mlcp2
   modifiers: Mlc, Mlcsite_mlcp2, Mlc_Mlcsite_mlcp2
   rate = cyt * fast * (Kb * Mlc * Mlcsite_mlcp2 - Mlc_Mlcsite_mlcp2)
   with Kb = 1.35e+06 mole^-1 litre
20. binding_IICB_Mlc: IICB + Mlc <=> IICB_Mlc
   modifiers: IICB, Mlc, IICB_Mlc
   rate = cyt * fast * (Kb * IICB * Mlc - IICB_Mlc)
   with Kb = 7e+06 mole^-1 litre
21. binding_IIA_P_CYA: CYA + IIA_P <=> IIA_P_CYA
   modifiers: CYA, IIA_P, IIA_P_CYA
   rate = cyt * fast * (Kb * CYA * IIA_P^2 - IIA_P_CYA)
   with Kb = 1e+08 mole^-2 litre^2
22. transcription_CRP_cAMP_CRPsite_cyaA_cyaA: (nothing) => mRNA_cyaA
   modifiers: CRP_cAMP_CRPsite_cyaA (lowers the rate), cyaA (raises the rate)
   rate = cyt * km * (1 - CRP_cAMP_CRPsite_cyaA / TCRPsite_cyaA) * cyaA
   with km = 45.26 60*second^-1
23. transcription_cyaA_basal: (nothing) => mRNA_cyaA
   modifiers: cyaA_basal (raises the rate)
   rate = cyt * km * cyaA_basal
   with km = 1.281 60*second^-1
24. transcription_CRP_cAMP_CRPsiteI_crp_CRP_cAMP_CRPsiteII_crp_crp: (nothing) => mRNA_crp
   modifiers: CRP_cAMP_CRPsiteI_crp (lowers the rate), CRP_cAMP_CRPsiteII_crp (raises the rate), crp (raises the rate)
   rate = cyt * km * (1 + RelativeactivityatTCRPsiteII_crp * CRP_cAMP_CRPsiteII_crp / TCRPsiteII_crp - CRP_cAMP_CRPsiteI_crp / TCRPsiteI_crp) * crp
   with km = 20 60*second^-1, RelativeactivityatTCRPsiteII_crp = 5
25. transcription_crp_basal: (nothing) => mRNA_crp
   modifiers: crp_basal (raises the rate)
   rate = cyt * km * crp_basal
   with km = 1.00886 60*second^-1
26. transcription_CRP_cAMP_CRPsite_ptsGp1_Mlc_Mlcsite_ptsGp1_ptsGp1: (nothing) => mRNA_ptsG
   modifiers: CRP_cAMP_CRPsite_ptsGp1 (raises the rate), Mlc_Mlcsite_ptsGp1 (lowers the rate), ptsGp1 (raises the rate)
   rate = cyt * km * CRP_cAMP_CRPsite_ptsGp1 / TCRPsite_ptsGp1 * (1 - Mlc_Mlcsite_ptsGp1 / TMlcsite_ptsGp1) * ptsGp1
   with km = 892 60*second^-1
27. transcription_CRP_cAMP_CRPsite_ptsGp2_Mlc_Mlcsite_ptsGp2_ptsGp2: (nothing) => mRNA_ptsG
   modifiers: CRP_cAMP_CRPsite_ptsGp2 (raises the rate), Mlc_Mlcsite_ptsGp2 (lowers the rate), ptsGp2 (raises the rate)
   rate = cyt * km * CRP_cAMP_CRPsite_ptsGp2 / TCRPsite_ptsGp2 * (1 - Mlc_Mlcsite_ptsGp2 / TMlcsite_ptsGp2) * ptsGp2
   with km = 2 60*second^-1
28. transcription_CRP_cAMP_CRPsite_ptsHp0_Mlc_Mlcsite_ptsHp0_ptsHp0: (nothing) => mRNA_ptsH
   modifiers: CRP_cAMP_CRPsite_ptsHp0 (raises the rate), Mlc_Mlcsite_ptsHp0 (lowers the rate), ptsHp0 (raises the rate)
   rate = cyt * km * CRP_cAMP_CRPsite_ptsHp0 / TCRPsite_ptsHp0 * (1 - Mlc_Mlcsite_ptsHp0 / TMlcsite_ptsHp0) * ptsHp0
   with km = 71.8 60*second^-1
29. transcription_CRP_cAMP_CRPsite_ptsHp1_ptsHp1: (nothing) => mRNA_ptsH
   modifiers: CRP_cAMP_CRPsite_ptsHp1 (raises the rate), ptsHp1 (raises the rate)
   rate = cyt * km * CRP_cAMP_CRPsite_ptsHp1 / TCRPsite_ptsHp1 * ptsHp1
   with km = 17.95 60*second^-1
30. transcription_CRP_cAMP_CRPsite_ptsIp0_Mlc_Mlcsite_ptsIp0_ptsIp0: (nothing) => mRNA_ptsI
   modifiers: CRP_cAMP_CRPsite_ptsIp0 (raises the rate), Mlc_Mlcsite_ptsIp0 (lowers the rate), ptsIp0 (raises the rate)
   rate = cyt * km * CRP_cAMP_CRPsite_ptsIp0 / TCRPsite_ptsIp0 * (1 - Mlc_Mlcsite_ptsIp0 / TMlcsite_ptsIp0) * ptsIp0
   with km = 6.244 60*second^-1
31. transcription_CRP_cAMP_CRPsite_ptsIp1_ptsIp1: (nothing) => mRNA_ptsI
   modifiers: CRP_cAMP_CRPsite_ptsIp1 (raises the rate), ptsIp1 (raises the rate)
   rate = cyt * km * CRP_cAMP_CRPsite_ptsIp1 / TCRPsite_ptsIp1 * ptsIp1
   with km = 0.892 60*second^-1
32. transcription_crr: (nothing) => mRNA_crr
   modifiers: crr (raises the rate)
   rate = cyt * km * crr
   with km = 334.5 60*second^-1
33. transcription_CRP_cAMP_CRPsite_mlcp1_Mlc_Mlcsite_mlcp1_mlcp1: (nothing) => mRNA_mlc
   modifiers: CRP_cAMP_CRPsite_mlcp1 (lowers the rate), Mlc_Mlcsite_mlcp1 (lowers the rate), mlcp1 (raises the rate)
   rate = cyt * km * (1 - CRP_cAMP_CRPsite_mlcp1 / TCRPsite_mlcp1) * (1 - Mlc_Mlcsite_mlcp1 / TMlcsite_mlcp1) * mlcp1
   with km = 1.875 60*second^-1
34. transcription_CRP_cAMP_CRPsite_mlcp2_Mlc_Mlcsite_mlcp2_mlcp2: (nothing) => mRNA_mlc
   modifiers: CRP_cAMP_CRPsite_mlcp2 (raises the rate), Mlc_Mlcsite_mlcp2 (lowers the rate), mlcp2 (raises the rate)
   rate = cyt * km * CRP_cAMP_CRPsite_mlcp2 / TCRPsite_mlcp2 * (1 - Mlc_Mlcsite_mlcp2 / TMlcsite_mlcp2) * mlcp2
   with km = 1.875 60*second^-1
35. decomposition_mRNA_cyaA: mRNA_cyaA => (nothing)
   modifier: mRNA_cyaA
   rate = cyt * kmd * mRNA_cyaA
   with kmd = 0.126 60*second^-1
36. decomposition_mRNA_crp: mRNA_crp => (nothing)
   modifier: mRNA_crp
   rate = cyt * kmd * mRNA_crp
   with kmd = 0.139 60*second^-1
37. decomposition_mRNA_ptsG: mRNA_ptsG => (nothing)
   modifier: mRNA_ptsG
   rate = cyt * kmd * mRNA_ptsG
   with kmd = 0.217 60*second^-1
38. decomposition_mRNA_ptsH: mRNA_ptsH => (nothing)
   modifier: mRNA_ptsH
   rate = cyt * kmd * mRNA_ptsH
   with kmd = 0.0889 60*second^-1
39. decomposition_mRNA_ptsI: mRNA_ptsI => (nothing)
   modifier: mRNA_ptsI
   rate = cyt * kmd * mRNA_ptsI
   with kmd = 0.0797 60*second^-1
40. decomposition_mRNA_crr: mRNA_crr => (nothing)
   modifier: mRNA_crr
   rate = cyt * kmd * mRNA_crr
   with kmd = 0.0866 60*second^-1
41. decomposition_mRNA_mlc: mRNA_mlc => (nothing)
   modifier: mRNA_mlc
   rate = cyt * kmd * mRNA_mlc
   with kmd = 0.3014 60*second^-1
42. translation_mRNA_cyaA: (nothing) => CYA
   modifiers: mRNA_cyaA (raises the rate)
   rate = cyt * kp * mRNA_cyaA
   with kp = 11 60*second^-1
43. translation_mRNA_crp: (nothing) => CRP
   modifiers: mRNA_crp (raises the rate)
   rate = cyt * kp * mRNA_crp
   with kp = 11 60*second^-1
44. translation_mRNA_ptsG: (nothing) => IICB
   modifiers: mRNA_ptsG (raises the rate)
   rate = cyt * kp * mRNA_ptsG
   with kp = 11 60*second^-1
45. translation_mRNA_ptsH: (nothing) => HPr
   modifiers: mRNA_ptsH (raises the rate)
   rate = cyt * kp * mRNA_ptsH
   with kp = 11 60*second^-1
46. translation_mRNA_ptsI: (nothing) => EI
   modifiers: mRNA_ptsI (raises the rate)
   rate = cyt * kp * mRNA_ptsI
   with kp = 11 60*second^-1
47. translation_mRNA_crr: (nothing) => IIA
   modifiers: mRNA_crr (raises the rate)
   rate = cyt * kp * mRNA_crr
   with kp = 11 60*second^-1
48. translation_mlc: (nothing) => Mlc
   modifiers: mRNA_mlc (raises the rate)
   rate = cyt * kp * mRNA_mlc
   with kp = 11 60*second^-1
49. decomposition_CYA: CYA => (nothing)
   modifier: CYA
   rate = cyt * kpd * CYA
   with kpd = 0.1 60*second^-1
50. decomposition_CRP: CRP => (nothing)
   modifier: CRP
   rate = cyt * kpd * CRP
   with kpd = 0.1 60*second^-1
51. decomposition_Mlc: Mlc => (nothing)
   modifier: Mlc
   rate = cyt * kpd * Mlc
   with kpd = 0.1 60*second^-1
52. decomposition_cAMP: cAMP => (nothing)
   modifier: cAMP
   rate = cyt * kpd * cAMP
   with kpd = 400 60*second^-1
53. decomposition_CRP_cAMP: CRP_cAMP => (nothing)
   modifier: CRP_cAMP
   rate = cyt * kpd * CRP_cAMP
   with kpd = 0.1 60*second^-1
54. decomposition_CRP_cAMP_CRPsite_cyaA: CRP_cAMP_CRPsite_cyaA <=> CRPsite_cyaA
   modifier: CRP_cAMP_CRPsite_cyaA
   rate = cyt * kpd * CRP_cAMP_CRPsite_cyaA
   with kpd = 0.1 60*second^-1
55. decomposition_CRP_cAMP_CRPsiteI_crp: CRP_cAMP_CRPsiteI_crp <=> CRPsiteI_crp
   modifier: CRP_cAMP_CRPsiteI_crp
   rate = cyt * kpd * CRP_cAMP_CRPsiteI_crp
   with kpd = 0.1 60*second^-1
56. decomposition_CRP_cAMP_CRPsiteII_crp: CRP_cAMP_CRPsiteII_crp <=> CRPsiteII_crp
   modifier: CRP_cAMP_CRPsiteII_crp
   rate = cyt * kpd * CRP_cAMP_CRPsiteII_crp
   with kpd = 0.1 60*second^-1
57. decomposition_CRP_cAMP_CRPsite_ptsGp1: CRP_cAMP_CRPsite_ptsGp1 <=> CRPsite_ptsGp1
   modifier: CRP_cAMP_CRPsite_ptsGp1
   rate = cyt * kpd * CRP_cAMP_CRPsite_ptsGp1
   with kpd = 0.1 60*second^-1
58. decomposition_CRP_cAMP_CRPsite_ptsGp2: CRP_cAMP_CRPsite_ptsGp2 <=> CRPsite_ptsGp2
   modifier: CRP_cAMP_CRPsite_ptsGp2
   rate = cyt * kpd * CRP_cAMP_CRPsite_ptsGp2
   with kpd = 0.1 60*second^-1
59. decomposition_CRP_cAMP_CRPsite_ptsHp0: CRP_cAMP_CRPsite_ptsHp0 <=> CRPsite_ptsHp0
   modifier: CRP_cAMP_CRPsite_ptsHp0
   rate = cyt * kpd * CRP_cAMP_CRPsite_ptsHp0
   with kpd = 0.1 60*second^-1
60. decomposition_CRP_cAMP_CRPsite_ptsHp1: CRP_cAMP_CRPsite_ptsHp1 <=> CRPsite_ptsHp1
   modifier: CRP_cAMP_CRPsite_ptsHp1
   rate = cyt * kpd * CRP_cAMP_CRPsite_ptsHp1
   with kpd = 0.1 60*second^-1
61. decomposition_CRP_cAMP_CRPsite_ptsIp0: CRP_cAMP_CRPsite_ptsIp0 <=> CRPsite_ptsIp0
   modifier: CRP_cAMP_CRPsite_ptsIp0
   rate = cyt * kpd * CRP_cAMP_CRPsite_ptsIp0
   with kpd = 0.1 60*second^-1
62. decomposition_CRP_cAMP_CRPsite_ptsIp1: CRP_cAMP_CRPsite_ptsIp1 <=> CRPsite_ptsIp1
   modifier: CRP_cAMP_CRPsite_ptsIp1
   rate = cyt * kpd * CRP_cAMP_CRPsite_ptsIp1
   with kpd = 0.1 60*second^-1
63. decomposition_CRP_cAMP_CRPsite_mlcp1: CRP_cAMP_CRPsite_mlcp1 <=> CRPsite_mlcp1
   modifier: CRP_cAMP_CRPsite_mlcp1
   rate = cyt * kpd * CRP_cAMP_CRPsite_mlcp1
   with kpd = 0.1 60*second^-1
64. decomposition_CRP_cAMP_CRPsite_mlcp2: CRP_cAMP_CRPsite_mlcp2 <=> CRPsite_mlcp2
   modifier: CRP_cAMP_CRPsite_mlcp2
   rate = cyt * kpd * CRP_cAMP_CRPsite_mlcp2
   with kpd = 0.1 60*second^-1
65. decomposition_CRP_cAMP_CRPsite_genome: CRP_cAMP_CRPsite_genome <=> CRPsite_genome
   modifier: CRP_cAMP_CRPsite_genome
   rate = cyt * kpd * CRP_cAMP_CRPsite_genome
   with kpd = 0.1 60*second^-1
66. decomposition_Mlc_Mlcsite_ptsGp1: Mlc_Mlcsite_ptsGp1 <=> Mlcsite_ptsGp1
   modifier: Mlc_Mlcsite_ptsGp1
   rate = cyt * kpd * Mlc_Mlcsite_ptsGp1
   with kpd = 0.1 60*second^-1
67. decomposition_Mlc_Mlcsite_ptsGp2: Mlc_Mlcsite_ptsGp2 <=> Mlcsite_ptsGp2
   modifier: Mlc_Mlcsite_ptsGp2
   rate = cyt * kpd * Mlc_Mlcsite_ptsGp2
   with kpd = 0.1 60*second^-1
68. decomposition_Mlc_Mlcsite_ptsHp0: Mlc_Mlcsite_ptsHp0 <=> Mlcsite_ptsHp0
   modifier: Mlc_Mlcsite_ptsHp0
   rate = cyt * kpd * Mlc_Mlcsite_ptsHp0
   with kpd = 0.1 60*second^-1
69. decomposition_Mlc_Mlcsite_ptsIp0: Mlc_Mlcsite_ptsIp0 <=> Mlcsite_ptsIp0
   modifier: Mlc_Mlcsite_ptsIp0
   rate = cyt * kpd * Mlc_Mlcsite_ptsIp0
   with kpd = 0.1 60*second^-1
70. decomposition_Mlc_Mlcsite_mlcp1: Mlc_Mlcsite_mlcp1 <=> Mlcsite_mlcp1
   modifier: Mlc_Mlcsite_mlcp1
   rate = cyt * kpd * Mlc_Mlcsite_mlcp1
   with kpd = 0.1 60*second^-1
71. decomposition_Mlc_Mlcsite_mlcp2: Mlc_Mlcsite_mlcp2 <=> Mlcsite_mlcp2
   modifier: Mlc_Mlcsite_mlcp2
   rate = cyt * kpd * Mlc_Mlcsite_mlcp2
   with kpd = 0.1 60*second^-1
72. decomposition_IICB_Mlc: IICB_Mlc => (nothing)
   modifier: IICB_Mlc
   rate = cyt * kpd * IICB_Mlc
   with kpd = 0.1 60*second^-1
73. decomposition_EI_P: EI_P => (nothing)
   modifier: EI_P
   rate = cyt * kpd * EI_P
   with kpd = 0.1 60*second^-1
74. decomposition_EI: EI => (nothing)
   modifier: EI
   rate = cyt * kpd * EI
   with kpd = 0.1 60*second^-1
75. decomposition_HPr_P: HPr_P => (nothing)
   modifier: HPr_P
   rate = cyt * kpd * HPr_P
   with kpd = 0.1 60*second^-1
76. decomposition_HPr: HPr => (nothing)
   modifier: HPr
   rate = cyt * kpd * HPr
   with kpd = 0.1 60*second^-1
77. decomposition_IIA_P: IIA_P => (nothing)
   modifier: IIA_P
   rate = cyt * kpd * IIA_P
   with kpd = 0.1 60*second^-1
78. decomposition_IIA: IIA => (nothing)
   modifier: IIA
   rate = cyt * kpd * IIA
   with kpd = 0.1 60*second^-1
79. decomposition_IICB_P: IICB_P => (nothing)
   modifier: IICB_P
   rate = cyt * kpd * IICB_P
   with kpd = 0.1 60*second^-1
80. decomposition_IICB: IICB => (nothing)
   modifier: IICB
   rate = cyt * kpd * IICB
   with kpd = 0.1 60*second^-1
81. PTS2for: HPr + EI_P <=> HPr_P + EI
   modifiers: HPr, EI_P
   rate = cyt * kx * HPr * EI_P
   with kx = 1.2e+10 mole^-1 litre 60*second^-1
82. PTS2rev: HPr_P + EI <=> HPr + EI_P
   modifiers: EI, HPr_P
   rate = cyt * kx * EI * HPr_P
   with kx = 4.8e+08 mole^-1 litre 60*second^-1
83. PTS3for: IIA + HPr_P <=> IIA_P + HPr
   modifiers: IIA, HPr_P
   rate = cyt * kx * IIA * HPr_P
   with kx = 3.66e+09 mole^-1 litre 60*second^-1
84. PTS3rev: IIA_P + HPr <=> IIA + HPr_P
   modifiers: HPr, IIA_P
   rate = cyt * kx * HPr * IIA_P
   with kx = 2.82e+09 mole^-1 litre 60*second^-1
85. PTS4for: IICB + IIA_P <=> IICB_P + IIA
   modifiers: IICB, IIA_P
   rate = cyt * kx * IICB * IIA_P
   with kx = 6.6e+08 mole^-1 litre 60*second^-1
86. PTS4rev: IICB_P + IIA <=> IICB + IIA_P
   modifiers: IIA, IICB_P
   rate = cyt * kx * IIA * IICB_P
   with kx = 2.4e+08 mole^-1 litre 60*second^-1
87. reaction_CYA_ATP: ATP <=> cAMP
   modifiers: CYA (raises the rate), ATP
   rate = cyt * Q * CYA * ATP / (Kmich + ATP)
   with Kmich = 0.001 mole litre^-1, Q = 100 60*second^-1
88. reaction_IIA_P_CYA_ATP: ATP <=> cAMP
   modifiers: IIA_P_CYA (raises the rate), ATP
   rate = cyt * Q * IIA_P_CYA * ATP / (Kmich + ATP)
   with Kmich = 0.001 mole litre^-1, Q = 9000 60*second^-1
89. reaction_EI_PEP: EI + PEP <=> EI_P + Pyr
   modifiers: EI, PEP
   rate = cyt * 2 * Q * EI * PEP^2 / (Kmich^2 + PEP^2)
   with Kmich = 0.0003 mole litre^-1, Q = 108000 60*second^-1
90. reaction_EIP_Pyr: EI_P + Pyr <=> EI + PEP
   modifiers: EI_P, Pyr
   rate = cyt * 2 * Q * EI_P * Pyr^2 / (Kmich^2 + Pyr^2)
   with Kmich = 0.002 mole litre^-1, Q = 480000 60*second^-1
91. reaction_IICB_P_Glucose: IICB_P + Glucose <=> IICB + Glc6P
   modifiers: IICB_P, Glucose
   rate = cyt * Q * IICB_P * Glucose / (Kmich + Glucose)
   with Kmich = 2e-05 mole litre^-1, Q = 4800 60*second^-1
92. reaction_IICB_Glc6P: IICB + Glc6P <=> IICB_P + Glucose
   modifiers: IICB, Glc6P
   rate = cyt * Q * IICB * Glc6P / (Kmich + Glc6P)
   with Kmich = 9.61 mole litre^-1, Q = 389 60*second^-1

Rules and equations
- TCRPsite_cyaA = CRPsite_cyaA + CRP_cAMP_CRPsite_cyaA
- TCRPsiteI_crp = CRPsiteI_crp + CRP_cAMP_CRPsiteI_crp
- TCRPsiteII_crp = CRPsiteII_crp + CRP_cAMP_CRPsiteII_crp
- TCRPsite_ptsGp1 = CRPsite_ptsGp1 + CRP_cAMP_CRPsite_ptsGp1
- TMlcsite_ptsGp1 = Mlcsite_ptsGp1 + Mlc_Mlcsite_ptsGp1
- TCRPsite_ptsGp2 = CRPsite_ptsGp2 + CRP_cAMP_CRPsite_ptsGp2
- TMlcsite_ptsGp2 = Mlcsite_ptsGp2 + Mlc_Mlcsite_ptsGp2
- TCRPsite_ptsHp0 = CRPsite_ptsHp0 + CRP_cAMP_CRPsite_ptsHp0
- TMlcsite_ptsHp0 = Mlcsite_ptsHp0 + Mlc_Mlcsite_ptsHp0
- TCRPsite_ptsHp1 = CRPsite_ptsHp1 + CRP_cAMP_CRPsite_ptsHp1
- TCRPsite_ptsIp0 = CRPsite_ptsIp0 + CRP_cAMP_CRPsite_ptsIp0
- TMlcsite_ptsIp0 = Mlcsite_ptsIp0 + Mlc_Mlcsite_ptsIp0
- TCRPsite_ptsIp1 = CRPsite_ptsIp1 + CRP_cAMP_CRPsite_ptsIp1
- TCRPsite_mlcp1 = CRPsite_mlcp1 + CRP_cAMP_CRPsite_mlcp1
- TMlcsite_mlcp1 = Mlcsite_mlcp1 + Mlc_Mlcsite_mlcp1
- TCRPsite_mlcp2 = CRPsite_mlcp2 + CRP_cAMP_CRPsite_mlcp2
- TMlcsite_mlcp2 = Mlcsite_mlcp2 + Mlc_Mlcsite_mlcp2

Parameters
fast = 1e+09 60*second^-1

Events
- : when time >= 500, set Glucose = 2e-09

This is Nishio2008 - Design of the phosphotransferase system for enhanced glucose uptake in E. coli. (BioModels BIOMD0000000571).

Organism: Escherichia coli K-12
Publication: PMID 18197177
Annotated as: GO:0008982

Nishio2008 - Design of the phosphotransferase system for enhanced glucose uptake in E. coli.
This model is described in the article:
Computer-aided rational design of the phosphotransferase system for enhanced glucose uptake in Escherichia coli.
Nishio Y, Usuda Y, Matsui K, Kurata H.
Mol. Syst. Biol. 2008; 4: 160
Abstract:
The phosphotransferase system (PTS) is the sugar transportation machinery that is widely distributed in prokaryotes and is critical for enhanced production of useful metabolites. To increase the glucose uptake rate, we propose a rational strategy for designing the molecular architecture of the Escherichia coli glucose PTS by using a computer-aided design (CAD) system and verified the simulated results with biological experiments. CAD supports construction of a biochemical map, mathematical modeling, simulation, and system analysis. Assuming that the PTS aims at controlling the glucose uptake rate, the PTS was decomposed into hierarchical modules, functional and flux modules, and the effect of changes in gene expression on the glucose uptake rate was simulated to make a rational strategy of how the gene regulatory network is engineered. Such design and analysis predicted that the mlc knockout mutant with ptsI gene overexpression would greatly increase the specific glucose uptake rate. By using biological experiments, we validated the prediction and the presented strategy, thereby enhancing the specific glucose uptake rate.